Automatic matches of the figure's words to Homo sapiens gene names (unchecked): SFRP4, CTNNB1, LRP6, LRP5, APC, RHOA, JUN, ROCK2

Caption: Mechanism of sFRP4 in regulating the Wnt signaling pathway in tumors. This diagram illustrates the main inhibitory mechanisms by which sFRP4 acts as an inhibitor of the Wnt signaling pathway. By binding to Wnt proteins through its CRD or NTR, sFRP4 sequesters Wnt ligands, preventing their interaction with downstream FZD and LRP5/6 receptors. During Wnt/PCP signaling, Wnt binds to the Fzd receptor, activating Dvl/Dsh. This in turn activates the small GTPases Rho/Rac and JNK, leading to the expression of genes related to cell polarity. In the Wnt/Ca2+ pathway, Wnt protein activates PLC, releasing intracellular Ca2+ and inhibiting the canonical Wnt signaling pathway. Under certain conditions, sFRP4 promotes the interaction between Wnt and Fzd. PKA can phosphorylate sFRP4, and the phosphorylated sFRP4 binds to β-catenin and translocates into the nucleus, where it enhances LEF/TCF transcriptional activity, leading to increased transcription of stemness-related genes. Abbreviations: APC: Adenomatous polyposis coli; ATP: Adenosine triphosphate; cAMP: Cyclic adenosine monophosphate; CaMKII: Calcium/calmodulin-dependent protein kinase II; CaN: Calcineurin; cJUN: Jun proto-oncogene; CRD: Cysteine-rich domain; CSC: Cancer stem cell; DAG: Diacylglycerol; DVL/Dsh: Dishevelled protein; ECM: Extracellular matrix; FZD/Fzd: Frizzled receptor; GSK3β: Glycogen synthase kinase 3 beta; JNK: C-Jun N-terminal kinase; LEF: Lymphoid enhancer-binding factor; LRP5/6: Low-density lipoprotein receptor-related protein 5/6; NFAT: Nuclear factor of activated T-cells; NTR: Netrin-like domain; PCP: Planar cell polarity; PIP2: Phosphatidylinositol 4,5-bisphosphate; PKA: Protein kinase A; PKC: Protein kinase C; PLC: Phospholipase C; Rac: Ras-related C3 botulinum toxin substrate; RhoA: Ras homolog family member A; ROCK2: Rho-associated coiled-coil containing protein kinase 2; sFRP4: Secreted frizzled-related protein 4; TCF: T-cell factor; Wnt: Wingless/Integrated signaling pathway
Paper: Secreted frizzled-related protein 4 (sFRP4) in cancer—Dual roles in tumorigenesis and therapeutic potential: A review. Yu Jiang, et al. Biomol Biomed. 2025 Sep 29;26(2). PMC12505536, F1
Pathway figure: SFRP4 in regulating the Wnt signaling pathway in tumors
